MNXR130286: reaction in the MetaNetX namespace

Reaction: 6-Hydroxychlorzoxazone + NADP(+) + H2O = H(+) + chlorzoxazone + O2 + NADPH
Mass and charge balanced.
Compounds:
- 6-Hydroxychlorzoxazone (MNXM151481; chebi:184399), C7H4ClNO3, charge 0, SMILES O=C1NC2=C(C=C(O)C(Cl)=C2)O1
- NADP(+) (MNXM5; chebi:58349), C21H25N7O17P3, charge -3, SMILES NC(=O)C1=CC=C[N+]([C@@H]2O[C@H](COP(=O)([O-])OP(=O)([O-])OC[C@H]3O[C@@H](N4C=NC5=C4N=CN=C5N)[C@H](OP(=O)([O-])[O-])[C@@H]3O)[C@@H](O)[C@H]2O)=C1
- H2O (WATER; mnx:WATER), H2O, charge 0, SMILES [H]O[H]
- H(+) (MNXM1; mnx:PROTON), H, charge 1, SMILES [H+]
- chlorzoxazone (MNXM46530; chebi:3655), C7H4ClNO2, charge 0, SMILES OC1=NC2=CC(Cl)=CC=C2O1
- O2 (MNXM735438; chebi:15379), O2, charge 0, SMILES O=O
- NADPH (MNXM738702; chebi:57783), C21H26N7O17P3, charge -4, SMILES NC(=O)C1=CN([C@@H]2O[C@H](COP(=O)([O-])OP(=O)([O-])OC[C@H]3O[C@@H](N4C=NC5=C4N=CN=C5N)[C@H](OP(=O)([O-])[O-])[C@@H]3O)[C@@H](O)[C@H]2O)C=CC1
EC numbers: 1.14.13; 1.14.14

The same reaction in each source database:
- SABIO-RK 11159: H+ + NADPH + O2 + Chlorzoxazone = H2O + NADP+ + 6-Hydroxy-chlorzoxazone
